A KEGG ortholog group

Name of this ortholog: small nucleolar RNA SNORA55
KEGG ortholog K27150
Symbol: SNORA55, ACA55

Genes in model organisms:
- Homo sapiens (human): SNORA55
- Mus musculus (house mouse): Gm25370, Gm23974, Gm26048, Gm24620, Gm22889, Gm25788, Gm22154
- Rattus norvegicus (rat): 120093962, 120094473, 120099465, 120102020, 120103283, Snora55
